# Dolutegravir sodium (JAN/USAN)
KEGG drug D10113
Also called: Tivicay (TN)

Properties
* Formula: C20H18F2N3O5. Na
* Exact mass: 441.1112
* Mol weight: 441.36

Efficacy
* Antiviral, HIV integrase inhibitor

Diseases
* HIV-1 infection

Targets
* HIV-1 integrase

Pathways of the targets
* Viral genome structure (ko03230)
* Viral replication (ko03240)
* Viral life cycle - HIV-1 (ko03250)

Metabolism
* Enzyme: UGT1A1; CYP3A4

Interactions
* Transporter inhibition: SLC22A2, SLC47A1

Class
* Antiviral
* DG03107  Anti-HIV agent
* DG03135  HIV integrase inhibitor
* Metabolizing enzyme substrate
* DG01633  CYP3A/CYP3A4 substrate
* DG02913  CYP3A4 substrate
* DG02924  UGT substrate
* DG03183  UGT1A1 substrate
* Transporter inhibitor
* DG02863  SLC22A2 inhibitor
* DG02864  SLC47A1 inhibitor

Classification
* Anatomical Therapeutic Chemical (ATC) classification > J ANTIINFECTIVES FOR SYSTEMIC USE > J05 ANTIVIRALS FOR SYSTEMIC USE > J05A DIRECT ACTING ANTIVIRALS > J05AJ Integrase inhibitors > J05AJ03 Dolutegravir
* USP drug classification > Antivirals > Anti-HIV Agents, Integrase Inhibitors (INSTI) > Dolutegravir
* Therapeutic category of drugs in Japan > 6  Agents against pathologic organisms and parasites > 62  Chemotherapeutics > 625  Antivirals > 6250  Antivirals
* Drug groups > Antiviral > DG03107  Anti-HIV agent > DG03135  HIV integrase inhibitor > DG00667  Dolutegravir
* Drug groups > Metabolizing enzyme substrate > DG01633  CYP3A/CYP3A4 substrate > DG02913  CYP3A4 substrate > DG00667  Dolutegravir
* Drug groups > Metabolizing enzyme substrate > DG02924  UGT substrate > DG03183  UGT1A1 substrate > DG00667  Dolutegravir
* Drug groups > Transporter inhibitor > DG02863  SLC22A2 inhibitor > DG00667  Dolutegravir
* Drug groups > Transporter inhibitor > DG02864  SLC47A1 inhibitor > DG00667  Dolutegravir
* Antimicrobials > Antivirals > Genome replication inhibitor > HIV integrase inhibitor
* New drug approvals in the USA [br08319.html] > New molecular entities and new therapeutic biological products
* New drug approvals in Europe [br08329.html] > European public assessment reports (EPAR) authorised medicine
* New drug approvals in Japan [br08318.html] > Drugs with new active ingredients
* New drug approvals in the USA, Europe and Japan [br08328.html] > Approval dates by FDA, EMA and PMDA
* Drug metabolizing enzymes and transporters [br08309.html] > Drug metabolizing enzymes
* Drug metabolizing enzymes and transporters [br08309.html] > Drug transporters
* Pharmacogenomic biomarkers [br08341.html] > Polymorphisms and mutations affecting drug response

Comment
* Therapeutic category: 6250
* ATC code: J05AJ03
* Chemical structure group: DG00667
* Product (DG00667): D10113<JP/US>
* Product (mixture): D10600<JP/US> D11282<JP/US> D11522<JP/US>

Cross-references
* CAS: 1051375-19-9
* PubChem: 135626831
* ChEBI: 76007
* LigandBox: D10113
